Pathway figure: Net effect of changes in intrinsic and extrinsic apoptosis caused by inhibiting glycogen synthase kinase-3B (GSK-3B) in motor neurons
Paper: Extrinsic Apoptosis Pathway Altered by Glycogen Synthase Kinase-3β Inhibitor Influences the Net Drug Effect on NSC-34 Motor Neuron-Like Cell Survival. Jee-Eun Kim, et al. Biomed Res Int. 2017;2017:4163839. PMC5610847, F5

Caption: Net effect of changes in intrinsic and extrinsic apoptosis caused by inhibiting glycogen synthase kinase-3β (GSK-3β) in motor neurons. Illustration shows the change in the intrinsic and extrinsic apoptosis pathways affected by the GSK-3β inhibitor. The greater the decrease in GSK-3β activity was, the greater the decrease in intrinsic apoptosis was observed. However, extrinsic apoptosis increased paradoxically.
